Drug group: Cilastatin
KEGG drug group DG01397

Members:
  D07698  Cilastatin (INN)
  D02194  Cilastatin sodium (JP18/USP)
